MNXR178511: RXN0-6542.c

Reaction: ATP + PROTEIN-CHEA = ADP + MONOMER0-4206
Not balanced or not checked.
Compounds:
- ATP (MNXM3; chebi:30616), C10H12N5O13P3, charge -4, SMILES NC1=NC=NC2=C1N=CN2[C@@H]1O[C@H](COP(=O)([O-])OP(=O)([O-])OP(=O)([O-])[O-])[C@@H](O)[C@H]1O
- PROTEIN-CHEA (MNXM680846; seedM:cpd29527)
- ADP (MNXM40333; chebi:456216), C10H12N5O10P2, charge -3, SMILES NC1=NC=NC2=C1N=CN2[C@@H]1O[C@H](COP(=O)([O-])OP(=O)([O-])[O-])[C@@H](O)[C@H]1O
- MONOMER0-4206 (MNXM570889; seedM:cpd29393)

The same reaction in each source database:
- ModelSEED rxn28776 (RXN0-6542.c): ATP + PROTEIN-CHEA = ADP + MONOMER0-4206
